Decrease, circulating testosterone levels leads to Increase, Luteinizing hormone (LH)
Key event relationship 3206, AOP-Wiki
Upstream event: Decrease, circulating testosterone levels
Downstream event: Increase, Luteinizing hormone (LH)

Part of:
- PPARα activation leading to impaired fertility in adult male rodents (AOP 51)